Pathway figure: Fatty acid (FA) and ceramide synthetic pathway in autosomal recessive congenital ichthyosis converge on the corneocyte lipid envelope (CLE)
Paper: PMC5971224
Candidate Homo sapiens genes, from OCR of the figure and alias matching: ALOXE3, ALOX12B, CERS3, LIPN, TG, DGAT2, ALDH3A2, ELOVL4, PEX2
